acetyl-CoA acetyltransferase (acetyl-CoA acetyltransferase 1, AAT1, UniProt Q8S4Y1)

Organism: Arabidopsis thaliana
EC: 2.3.1.9

Function:
Acetyl-CoA acetyltransferase is an enzyme in the cytosol that catalyzes the reversible conversion of acetoacetyl-CoA into acetyl-CoA. In Arabidopsis, it is encoded by two genes (AAT1, At5g47720).

Reactions catalysed:
Acetoacetyl-CoA + Coenzyme A <=> 2 Acetyl-CoA